enabled by tlr5b Drer
GO-CAM causal activity model. Organism: Danio rerio.

Activities:
1. protein binding, enabled by tlr5b [direct assay: PMID 22344444]
   part of: toll-like receptor 5 signaling pathway [PMID 22344444]

Gene products: tlr5b